Dobutamine
Ovis aries, Comparative Toxicogenomics Database, MeSH D004280

Effects on cell and tissue processes:
- Dobutamine results in increased regulation of heart rate, in Heart (PMID 7867231)
- Metoprolol inhibits the reaction [Dobutamine results in increased regulation of heart rate], in Heart (PMID 7867231)
- Propranolol inhibits the reaction [Dobutamine results in increased regulation of heart rate], in Heart (PMID 7867231)
